Organism: Prochlorococcus marinus (strain MIT 9313)

Sub-pathway: GMP from XMP (L-Gln route)
Step 1 of 1: GMP synthase [glutamine-hydrolyzing], gene guaA (PMT_0045), UniProt Q7V9A9, EC 6.3.5.2
  XMP + L-glutamine + ATP + H2O = GMP + L-glutamate + AMP + diphosphate + 2 H(+) [RHEA:11680]
  Function: Catalyzes the synthesis of GMP from XMP.
  Evidence for the pathway: by sequence model

Pathway: GMP biosynthesis (purine metabolism) in Prochlorococcus marinus (strain MIT 9313).
